Insulin
Homo sapiens, Comparative Toxicogenomics Database, MeSH D007328

Interactions in context:
- [2-amino-1-methyl-6-phenylimidazo(4,5-b)pyridine co-treated with Insulin] results in decreased phosphorylation of AKT1 protein (PMID 37005939)
- [2-amino-3,4-dimethylimidazo(4,5-f)quinoline co-treated with Insulin] results in decreased phosphorylation of AKT1 protein (PMID 37005939)
- [2-amino-3,8-dimethylimidazo(4,5-f)quinoxaline co-treated with Insulin] results in decreased phosphorylation of AKT1 protein (PMID 37005939)
- [2-amino-1-methyl-6-phenylimidazo(4,5-b)pyridine co-treated with Insulin] results in decreased phosphorylation of AKT2 protein (PMID 37005939)
- [2-amino-3,4-dimethylimidazo(4,5-f)quinoline co-treated with Insulin] results in decreased phosphorylation of AKT2 protein (PMID 37005939)
- [2-amino-3,8-dimethylimidazo(4,5-f)quinoxaline co-treated with Insulin] results in decreased phosphorylation of AKT2 protein (PMID 37005939)
- [2-amino-1-methyl-6-phenylimidazo(4,5-b)pyridine co-treated with Insulin] results in decreased phosphorylation of AKT3 protein (PMID 37005939)
- [2-amino-3,4-dimethylimidazo(4,5-f)quinoline co-treated with Insulin] results in decreased phosphorylation of AKT3 protein (PMID 37005939)
- [2-amino-3,8-dimethylimidazo(4,5-f)quinoxaline co-treated with Insulin] results in decreased phosphorylation of AKT3 protein (PMID 37005939)
- cordycepin inhibits the reaction [[Dexamethasone co-treated with Insulin co-treated with Indomethacin co-treated with 1-Methyl-3-isobutylxanthine] results in increased expression of CEBPA mRNA] (PMID 34575692)
- [Dexamethasone co-treated with Insulin co-treated with Indomethacin co-treated with 1-Methyl-3-isobutylxanthine] results in increased expression of CEBPA mRNA (PMID 34575692)
- cordycepin inhibits the reaction [[Dexamethasone co-treated with Insulin co-treated with Indomethacin co-treated with 1-Methyl-3-isobutylxanthine] results in increased expression of FABP4 mRNA] (PMID 34575692)
- [Dexamethasone co-treated with Insulin co-treated with Indomethacin co-treated with 1-Methyl-3-isobutylxanthine] results in increased expression of FABP4 mRNA (PMID 34575692)
- cordycepin inhibits the reaction [[Dexamethasone co-treated with Insulin co-treated with Indomethacin co-treated with 1-Methyl-3-isobutylxanthine] results in increased expression of LPL mRNA] (PMID 34575692)
- [Dexamethasone co-treated with Insulin co-treated with Indomethacin co-treated with 1-Methyl-3-isobutylxanthine] results in increased expression of LPL mRNA (PMID 34575692)
- cordycepin inhibits the reaction [[Dexamethasone co-treated with Insulin co-treated with Indomethacin co-treated with 1-Methyl-3-isobutylxanthine] results in increased expression of PPARG mRNA] (PMID 34575692)
- [Dexamethasone co-treated with Insulin co-treated with Indomethacin co-treated with 1-Methyl-3-isobutylxanthine] results in increased expression of PPARG mRNA (PMID 34575692)

Effects on cell and tissue processes:
- baicalein inhibits the reaction [[Insulin co-treated with Glucose] results in increased glycogen biosynthetic process], in Hep G2 Cells (PMID 37277066)
- [Insulin co-treated with Glucose] results in increased glycogen biosynthetic process, in Hep G2 Cells (PMID 37277066)
- [Dexamethasone co-treated with Insulin co-treated with Indomethacin co-treated with 1-Methyl-3-isobutylxanthine] results in increased positive regulation of stem cell differentiation, in Dental Pulp, Stem Cells (PMID 34575692)
